# Edelinontrine (USAN/INN)
KEGG drug D13001

Properties
- Formula: C20H25N7O2
- Exact mass: 395.2070
- Mol weight: 395.46

Efficacy
- Phosphodiesterase 9 inhibitor

Targets
- PDE9

Pathways of the targets
- Purine metabolism (hsa00230)

Classification
- Target-based classification of drugs > Enzymes > Hydrolases (EC3) > Phosphodiesterases > PDE9

Comment
- Treatment of heart failure; previously investigated for the treatment of patients with Alzheimer's disease and sickle cell disease

Cross-references
- CAS: 1082744-20-4
- PubChem: 504099517
